11-Carbonyl-20beta-hydroxycucurbitadienol
KEGG compound C22436

Properties
Formula: C30H48O3
Exact mass: 456.3603
Mol weight: 456.70

Reactions
11-Oxocucurbitadienol + [Reduced NADPH---hemoprotein reductase] + Oxygen <=> 11-Carbonyl-20beta-hydroxycucurbitadienol + [Oxidized NADPH---hemoprotein reductase] + H2O (R12831, EC 1.14.14.-)
11-Carbonyl-20beta-hydroxycucurbitadienol + [Reduced NADPH---hemoprotein reductase] + Oxygen <=> 11-Carbonyl-2beta,20beta-dihydroxycucurbitadienol + [Oxidized NADPH---hemoprotein reductase] + H2O (R12832, EC 1.14.14.-)

Pathways
Biosynthesis of various alkaloids (map00996)
Biosynthesis of secondary metabolites (map01110)

Classification
Lipids > ST  Sterol lipids > ST01 Sterols > ST0101 Cholesterol and derivatives

Cross-references
PubChem: 497619795
